Left side:
- L-methionyl-[protein]: GENERIC:12313; reactive part L-methionine residue (CHEBI:16044)
- a quinone [1,4-benzoquinones]: CHEBI:132124; formula C6O2R4, charge 0; SMILES [1*]C1=C([2*])C(=O)C([3*])=C([4*])C1=O
- H2O [water]: CHEBI:15377; formula H2O, charge 0; SMILES O
Right side:
- L-methionyl-(R)-S-oxide-[protein]: GENERIC:12314; reactive part L-methionine (R)-S-oxide residue (CHEBI:45764)
- a quinol [hydroquinones]: CHEBI:24646; formula C6H2O2R4, charge 0; SMILES [1*]c1c([2*])c(O)c([3*])c([4*])c1O
Reaction SMILES (left to right): *N[C@@H](CCSC)C(*)=O.[1*]C1=C([2*])C(=O)C([3*])=C([4*])C1=O.[H]O[H]>>*N[C@@H](CC[S@@](C)=O)C(*)=O.[1*]C1=C(O)C([4*])=C([3*])C(O)=C1[2*]
Status: approved, chemically balanced.

Enzymes curated in Swiss-Prot (81 proteins, 81 organisms):
- Escherichia coli (strain K12): msrP, Protein-methionine-sulfoxide reductase catalytic subunit MsrP (P76342; experimental; PMID:26641313)
- Actinobacillus pleuropneumoniae serotype 3 (strain JL03): msrP, Protein-methionine-sulfoxide reductase catalytic subunit MsrP (B0BT06; by sequence model)
- Actinobacillus pleuropneumoniae serotype 5b (strain L20): msrP, Protein-methionine-sulfoxide reductase catalytic subunit MsrP (A3N3C8; by sequence model)
- Actinobacillus pleuropneumoniae serotype 7 (strain AP76): msrP, Protein-methionine-sulfoxide reductase catalytic subunit MsrP (B3GZ85; by sequence model)
- Actinobacillus succinogenes (strain ATCC 55618 / DSM 22257 / CCUG 43843 / 130Z): msrP, Protein-methionine-sulfoxide reductase catalytic subunit MsrP (A6VQE0; by sequence model)
- Agrobacterium fabrum (strain C58 / ATCC 33970) (Agrobacterium tumefaciens (strain C58)): msrP, Protein-methionine-sulfoxide reductase catalytic subunit MsrP (P58770; by sequence model)
- Anaeromyxobacter dehalogenans (strain 2CP-C): msrP, Protein-methionine-sulfoxide reductase catalytic subunit MsrP (Q2IGN2; by sequence model)
- Anaeromyxobacter dehalogenans (strain ATCC BAA-258 / DSM 21875 / 2CP-1): msrP, Protein-methionine-sulfoxide reductase catalytic subunit MsrP (B8J9Q0; by sequence model)
- Anaeromyxobacter sp. (strain K): msrP, Protein-methionine-sulfoxide reductase catalytic subunit MsrP (B4UGL0; by sequence model)
- Azospira oryzae (strain ATCC BAA-33 / DSM 13638 / PS) (Dechlorosoma suillum): msrP, Protein-methionine-sulfoxide reductase catalytic subunit MsrP (G8QMC2; by sequence model)
- Brucella melitensis biotype 1 (strain ATCC 23456 / CCUG 17765 / NCTC 10094 / 16M): msrP, Protein-methionine-sulfoxide reductase catalytic subunit MsrP (P0A4R0; by sequence model)
- Brucella suis biovar 1 (strain 1330): msrP, Protein-methionine-sulfoxide reductase catalytic subunit MsrP (P0A4R1; by sequence model)
- Burkholderia mallei (strain ATCC 23344): msrP, Protein-methionine-sulfoxide reductase catalytic subunit MsrP (Q62G98; by sequence model)
- Burkholderia pseudomallei (strain K96243): msrP, Protein-methionine-sulfoxide reductase catalytic subunit MsrP (Q63Q46; by sequence model)
- Campylobacter jejuni subsp. jejuni serotype O:2 (strain ATCC 700819 / NCTC 11168): msrP, Protein-methionine-sulfoxide reductase catalytic subunit MsrP (Q9PIC3; by sequence model)
- Caulobacter sp. (strain K31): msrP, Protein-methionine-sulfoxide reductase catalytic subunit MsrP (B0SVB3; by sequence model)
- Caulobacter vibrioides (strain ATCC 19089 / CIP 103742 / CB 15) (Caulobacter crescentus): msrP, Protein-methionine-sulfoxide reductase catalytic subunit MsrP (Q9A4T2; by sequence model)
- Chromobacterium violaceum (strain ATCC 12472 / DSM 30191 / JCM 1249 / CCUG 213 / NBRC 12614 / NCIMB 9131 / NCTC 9757 / MK): msrP, Protein-methionine-sulfoxide reductase catalytic subunit MsrP (Q7NZY0; by sequence model)
- Cronobacter sakazakii (strain ATCC BAA-894) (Enterobacter sakazakii): msrP, Protein-methionine-sulfoxide reductase catalytic subunit MsrP (A7MNQ9; by sequence model)
- Deinococcus radiodurans (strain ATCC 13939 / DSM 20539 / JCM 16871 / CCUG 27074 / LMG 4051 / NBRC 15346 / NCIMB 9279 / VKM B-1422 / R1): msrP, Protein-methionine-sulfoxide reductase catalytic subunit MsrP (Q9RRF6; by sequence model)
- Erwinia tasmaniensis (strain DSM 17950 / CFBP 7177 / CIP 109463 / NCPPB 4357 / Et1/99): msrP, Protein-methionine-sulfoxide reductase catalytic subunit MsrP (B2VGX7; by sequence model)
- Escherichia coli (strain 55989 / EAEC): msrP, Protein-methionine-sulfoxide reductase catalytic subunit MsrP (B7L8Y8; by sequence model)
- Escherichia coli (strain ATCC 8739 / DSM 1576 / NBRC 3972 / NCIMB 8545 / WDCM 00012 / Crooks): msrP, Protein-methionine-sulfoxide reductase catalytic subunit MsrP (B1IZU1; by sequence model)
- Escherichia coli (strain K12 / MC4100 / BW2952): msrP, Protein-methionine-sulfoxide reductase catalytic subunit MsrP (C4ZQP1; by sequence model)
- Escherichia coli (strain SE11): msrP, Protein-methionine-sulfoxide reductase catalytic subunit MsrP (B6I116; by sequence model)
- Escherichia coli (strain SMS-3-5 / SECEC): msrP, Protein-methionine-sulfoxide reductase catalytic subunit MsrP (B1LQN8; by sequence model)
- Escherichia coli (strain UTI89 / UPEC): msrP, Protein-methionine-sulfoxide reductase catalytic subunit MsrP (Q1RAH1; by sequence model)
- Escherichia coli O127:H6 (strain E2348/69 / EPEC): msrP, Protein-methionine-sulfoxide reductase catalytic subunit MsrP (B7USY1; by sequence model)
- Escherichia coli O139:H28 (strain E24377A / ETEC): msrP, Protein-methionine-sulfoxide reductase catalytic subunit MsrP (A7ZN92; by sequence model)
- Escherichia coli O157:H7: msrP, Protein-methionine-sulfoxide reductase catalytic subunit MsrP (Q8XB74; by sequence model)
- Escherichia coli O157:H7 (strain EC4115 / EHEC): msrP, Protein-methionine-sulfoxide reductase catalytic subunit MsrP (B5YSJ7; by sequence model)
- Escherichia coli O17:K52:H18 (strain UMN026 / ExPEC): msrP, Protein-methionine-sulfoxide reductase catalytic subunit MsrP (B7NBW2; by sequence model)
- Escherichia coli O1:K1 / APEC: msrP, Protein-methionine-sulfoxide reductase catalytic subunit MsrP (A1ACB6; by sequence model)
- Escherichia coli O45:K1 (strain S88 / ExPEC): msrP, Protein-methionine-sulfoxide reductase catalytic subunit MsrP (B7MCM4; by sequence model)
- Escherichia coli O6:H1 (strain CFT073 / ATCC 700928 / UPEC): msrP, Protein-methionine-sulfoxide reductase catalytic subunit MsrP (Q8FGI7; by sequence model)
- Escherichia coli O7:K1 (strain IAI39 / ExPEC): msrP, Protein-methionine-sulfoxide reductase catalytic subunit MsrP (B7NRB1; by sequence model)
- Escherichia coli O8 (strain IAI1): msrP, Protein-methionine-sulfoxide reductase catalytic subunit MsrP (B7M3A9; by sequence model)
- Escherichia coli O81 (strain ED1a): msrP, Protein-methionine-sulfoxide reductase catalytic subunit MsrP (B7MWF7; by sequence model)
- Escherichia coli O9:H4 (strain HS): msrP, Protein-methionine-sulfoxide reductase catalytic subunit MsrP (A8A1H0; by sequence model)
- Escherichia fergusonii (strain ATCC 35469 / DSM 13698 / CCUG 18766 / IAM 14443 / JCM 21226 / LMG 7866 / NBRC 102419 / NCTC 12128 / CDC 0568-73): msrP, Protein-methionine-sulfoxide reductase catalytic subunit MsrP (B7LRM8; by sequence model)
- Gluconobacter oxydans (strain 621H) (Gluconobacter suboxydans): msrP, Protein-methionine-sulfoxide reductase catalytic subunit MsrP (Q5FQ05; by sequence model)
- Haemophilus ducreyi (strain 35000HP / ATCC 700724): msrP, Protein-methionine-sulfoxide reductase catalytic subunit MsrP (Q7VKI8; by sequence model)
- Histophilus somni (strain 129Pt) (Haemophilus somnus): msrP, Protein-methionine-sulfoxide reductase catalytic subunit MsrP (Q0I4C9; by sequence model)
- Histophilus somni (strain 2336) (Haemophilus somnus): msrP, Protein-methionine-sulfoxide reductase catalytic subunit MsrP (B0UUL6; by sequence model)
- Methylococcus capsulatus (strain ATCC 33009 / NCIMB 11132 / Bath): msrP, Protein-methionine-sulfoxide reductase catalytic subunit MsrP (Q60AK7; by sequence model)
- Paramagnetospirillum magneticum (strain ATCC 700264 / AMB-1) (Magnetospirillum magneticum): msrP, Protein-methionine-sulfoxide reductase catalytic subunit MsrP (Q2W2Q1; by sequence model)
- Pasteurella multocida (strain Pm70): msrP, Protein-methionine-sulfoxide reductase catalytic subunit MsrP (Q9CN98; by sequence model)
- Pectobacterium atrosepticum (strain SCRI 1043 / ATCC BAA-672) (Erwinia carotovora subsp. atroseptica): msrP, Protein-methionine-sulfoxide reductase catalytic subunit MsrP (Q6DAI9; by sequence model)
- Pectobacterium carotovorum subsp. carotovorum (strain PC1): msrP, Protein-methionine-sulfoxide reductase catalytic subunit MsrP (C6DIK7; by sequence model)
- Pseudomonas aeruginosa (strain ATCC 15692 / DSM 22644 / CIP 104116 / JCM 14847 / LMG 12228 / 1C / PRS 101 / PAO1): msrP, Protein-methionine-sulfoxide reductase catalytic subunit MsrP (Q9HVA4; by sequence model)
- Pseudomonas putida (strain ATCC 47054 / DSM 6125 / CFBP 8728 / NCIMB 11950 / KT2440): msrP, Protein-methionine-sulfoxide reductase catalytic subunit MsrP (Q88DZ2; by sequence model)
- Pseudomonas syringae pv. tomato (strain ATCC BAA-871 / DC3000): msrP, Protein-methionine-sulfoxide reductase catalytic subunit MsrP (Q888N2; by sequence model)
- Ralstonia nicotianae (strain ATCC BAA-1114 / GMI1000) (Ralstonia solanacearum): msrP, Protein-methionine-sulfoxide reductase catalytic subunit MsrP (Q8XV50; by sequence model)
- Rhizobium etli (strain ATCC 51251 / DSM 11541 / JCM 21823 / NBRC 15573 / CFN 42): msrP, Protein-methionine-sulfoxide reductase catalytic subunit MsrP (Q2K9I8; by sequence model)
- Rhizobium etli (strain CIAT 652): msrP, Protein-methionine-sulfoxide reductase catalytic subunit MsrP (B3PWV0; by sequence model)
- Rhizobium meliloti (strain 1021) (Ensifer meliloti) (Sinorhizobium meliloti): msrP, Protein-methionine-sulfoxide reductase catalytic subunit MsrP (Q92QE7; by sequence model)
- Ruegeria pomeroyi (strain ATCC 700808 / DSM 15171 / DSS-3) (Silicibacter pomeroyi): msrP, Protein-methionine-sulfoxide reductase catalytic subunit MsrP (Q5LNE0; by sequence model)
- Salmonella agona (strain SL483): msrP, Protein-methionine-sulfoxide reductase catalytic subunit MsrP (B5F7N7; by sequence model)
- Salmonella arizonae (strain ATCC BAA-731 / CDC346-86 / RSK2980): msrP, Protein-methionine-sulfoxide reductase catalytic subunit MsrP (A9MNV7; by sequence model)
- Salmonella choleraesuis (strain SC-B67): msrP, Protein-methionine-sulfoxide reductase catalytic subunit MsrP (Q57J91; by sequence model)
- Salmonella dublin (strain CT_02021853): msrP, Protein-methionine-sulfoxide reductase catalytic subunit MsrP (B5FIV5; by sequence model)
- Salmonella enteritidis PT4 (strain P125109): msrP, Protein-methionine-sulfoxide reductase catalytic subunit MsrP (B5R1C0; by sequence model)
- Salmonella gallinarum (strain 287/91 / NCTC 13346): msrP, Protein-methionine-sulfoxide reductase catalytic subunit MsrP (B5REX5; by sequence model)
- Salmonella heidelberg (strain SL476): msrP, Protein-methionine-sulfoxide reductase catalytic subunit MsrP (B4TJV1; by sequence model)
- Salmonella newport (strain SL254): msrP, Protein-methionine-sulfoxide reductase catalytic subunit MsrP (B4SUN2; by sequence model)
- Salmonella paratyphi A (strain AKU_12601): msrP, Protein-methionine-sulfoxide reductase catalytic subunit MsrP (B5BGT1; by sequence model)
- Salmonella paratyphi A (strain ATCC 9150 / SARB42): msrP, Protein-methionine-sulfoxide reductase catalytic subunit MsrP (Q5PJV7; by sequence model)
- Salmonella paratyphi B (strain ATCC BAA-1250 / SPB7): msrP, Protein-methionine-sulfoxide reductase catalytic subunit MsrP (A9N876; by sequence model)
- Salmonella schwarzengrund (strain CVM19633): msrP, Protein-methionine-sulfoxide reductase catalytic subunit MsrP (B4TX85; by sequence model)
- Salmonella typhi: msrP, Protein-methionine-sulfoxide reductase catalytic subunit MsrP (P67348; by sequence model)
- Salmonella typhimurium (strain LT2 / SGSC1412 / ATCC 700720): msrP, Protein-methionine-sulfoxide reductase catalytic subunit MsrP (P67347; by sequence model)
- Serratia proteamaculans (strain 568): msrP, Protein-methionine-sulfoxide reductase catalytic subunit MsrP (A8GK68; by sequence model)
- Shigella boydii serotype 18 (strain CDC 3083-94 / BS512): msrP, Protein-methionine-sulfoxide reductase catalytic subunit MsrP (B2TWL4; by sequence model)
- Shigella dysenteriae serotype 1 (strain Sd197): msrP, Protein-methionine-sulfoxide reductase catalytic subunit MsrP (Q32HK5; by sequence model)
- Shigella sonnei (strain Ss046): msrP, Protein-methionine-sulfoxide reductase catalytic subunit MsrP (Q3Z0L8; by sequence model)
- Sinorhizobium fredii (strain NBRC 101917 / NGR234): msrP, Protein-methionine-sulfoxide reductase catalytic subunit MsrP (C3MB06; by sequence model)
- Wolinella succinogenes (strain ATCC 29543 / DSM 1740 / CCUG 13145 / JCM 31913 / LMG 7466 / NCTC 11488 / FDC 602W) (Vibrio succinogenes): msrP, Protein-methionine-sulfoxide reductase catalytic subunit MsrP (Q7MR39; by sequence model)
- Xanthomonas campestris pv. campestris (strain ATCC 33913 / DSM 3586 / NCPPB 528 / LMG 568 / P 25): msrP, Protein-methionine-sulfoxide reductase catalytic subunit MsrP (Q8PA98; by sequence model)
- Xanthomonas citri pv. citri (strain 306): msrP, Protein-methionine-sulfoxide reductase catalytic subunit MsrP (Q8PLY8; by sequence model)
- Yersinia pestis: msrP, Protein-methionine-sulfoxide reductase catalytic subunit MsrP (Q8ZAW9; by sequence model)
- Yersinia pseudotuberculosis serotype I (strain IP32953): msrP, Protein-methionine-sulfoxide reductase catalytic subunit MsrP (Q665F0; by sequence model)

Literature: PMID:26641313

These participants make up RHEA:51296: L-methionyl-[protein] + a quinone + H2O = L-methionyl-(R)-S-oxide-[protein] + a quinol
Cross-references: EcoCyc RXN-17663; MetaCyc RXN-17663
